Reaction class: C1c-C2b:C1b-*:C1b+C1d-C1b+C2c; C1d-C2c:O1a-*:C1a+C1a+C1c-C1a+C1a+C2b
KEGG reaction class RC03572 (atom-type changes at the reaction centre, the different atoms and the matched atoms)

Substrate-product pairs
  Lycopene / Dihydroisopentenyldehydrorhodopin
  Isopentenyldehydrorhodopin / Dihydrobisanhydrobacterioruberin

Reactions
  Dimethylallyl diphosphate + Lycopene + H2O <=> Dihydroisopentenyldehydrorhodopin + Diphosphate (R12285)
  Dimethylallyl diphosphate + Isopentenyldehydrorhodopin + H2O <=> Dihydrobisanhydrobacterioruberin + Diphosphate (R12286)

Pathways
  Carotenoid biosynthesis (rn00906)
  Metabolic pathways (rn01100)
  Biosynthesis of secondary metabolites (rn01110)

Orthologs
  lycopene elongase/hydratase (dihydrobisanhydrobacterioruberin-forming) [EC:2.5.1.150] (K20616)
